# Bevacizumab VEGF Inhibitor Action Pathway (PW124122)

Organism: Homo sapiens
Category: Drug Action

## Summary
Bevacizumab is a humanized monoclonal antibody administered intravenously to treat cancers such as colorectal cancer; non-small cell lung cancer; glioblastoma; hepatocellular cancer; renal cell carcinoma; cervical cancer; and epithelial ovarian, fallopian tube, or primary peritoneal cancer. It targets vascular endothelial growth factor (VEGF) in the blood. When cancer grows and spreads, the blood and oxygen supplies become insufficient. In response, the tumor cells secrete VEGF which enters the blood and binds the VEGF receptor-1 and VEGF receptor-2 on endothelial cells in the blood vessels. This activates the VEGF signaling pathway in the endothelial cells which promotes the growth of new blood vessels to supply the cancer cells with a greater blood and oxygen supply. Bevacizumab binds to VEGF in the blood and inactivates it, preventing its interaction with the VEGF receptors. The VEGF signaling pathway is not activated and angiogenesis does not occur. The cancer cells are starved of blood and oxygen, preventing the growth and spread of cancer. Bevacizumab may have side effects like epistaxis, headache, dizziness, fatigue, hypertension, rhinitis, dry skin, back pain, excessive bleeding, skin rash, poor wound healing, hemorrhage, thrombosis, renal dysfunction and bowel, stomach or nasal septum perforation.

## Proteins
Vascular endothelial growth factor A (VEGFA, P15692); Vascular endothelial growth factor receptor 1 (FLT1, P17948); Vascular endothelial growth factor receptor 2 (KDR, P35968)

## Compounds and other labels in the diagram
Activation; Angiogenesis; Oxygen